Compound: PhrH pentapeptide
KEGG compound C21236

[Pathways]
- Quorum sensing (map02024)
